CDP-diacylglycerol degradation in Escherichia coli (strain K12 / DH10B)

Class: Phospholipid metabolism

Sub-pathway: phosphatidate from CDP-diacylglycerol
Step 1 of 1: CDP-diacylglycerol pyrophosphatase, gene cdh (ECDH10B_4107), UniProt B1XB84, EC 3.6.1.26
  a CDP-1,2-diacyl-sn-glycerol + H2O = a 1,2-diacyl-sn-glycero-3-phosphate + CMP + 2 H(+) [RHEA:15221]
  Location: Cell inner membrane; Single-pass membrane protein
  Evidence for the pathway: by sequence model
